DRD1-NPFFR1 complex
Homo sapiens, CORUM

The kidney and brain play critical roles in the regulation of blood pressure. Neuropeptide FF (NPFF) and its receptors, NPFF-R1 and NPFF-R2, have been suggested to contribute to the pathogenesis of hypertension. Dopamine D1-like receptors colocalized and co-immunoprecipitated with NPFF-R1 and NPFF-R2 in human RPTCs. The increase in cAMP production in human RPTCs caused by fenoldopam, a D1-like receptor agonist, was attenuated by NPFF, indicating an antagonistic interaction between NPFF and D1-like receptors. The renal subcapsular infusion of NPFF in C57BL/6 mice decreased renal sodium excretion and increased blood pressure. The NPFF-mediated increase in blood pressure was prevented by RF-9, an antagonist of NPFF receptors. Taken together, our findings suggest that autocrine NPFF and its receptors in the kidney regulate blood pressure, but the mechanisms remain to be determined (PMID: 38965251).

Functions: G protein-coupled receptor signaling pathway; G protein-coupled dopamine receptor signaling pathway; neuropeptide signaling pathway; regulation of blood pressure
Cell line: renal proximal tubule cells
Purification: coimmunoprecipitation; colocalization by immunostaining
Reference: PMID 38965251

Subunits (2):
- NPFFR1 (neuropeptide FF receptor 1): Neuropeptide FF receptor 1
- DRD1 (dopamine receptor D1): D(1A) dopamine receptor
